Reaction: O2 + 2-nonaprenyl-6-methoxyphenol = 2-methoxy-6-all-trans-nonaprenyl-1,4-benzoquinone
Not balanced or not checked.

The same reaction in each source database:
- ModelSEED: O2 + 2-nonaprenyl-6-methoxyphenol = 2-nonaprenyl-6-methoxy-1,4-benzoquinone

Names: 2-octaprenyl-6-methoxyphenol hydroxylase; U108

Source identifiers: ModelSEED rxn13108
MetaNetX MNXR137362
